A pathway in Homo sapiens.

Interactions:
- IRAK1 {P} -> IRAK4 (dashed line)
- IRAK4 -> TRAF6 (dashed line)
- TRAF6 -> MAP3K7 {P} (dashed line)
- TRAF6 -> MAP2K7 (dashed line)
- MAP3K7 {P} -> IKBKB {P} (dashed line)
- MAP3K7 {P} -> CHUK {P} (dashed line)
- MAP3K7 {P} -> AMPK1 (PRKAA1) {T172} (dashed line)
- IKBKB {P} -> NFKBIA {P} (dashed line)
- IKBKB {P} -> HSPB1 {P} (dashed line)
- NFKBIA {P} -> NFKB1 (dashed line)
- NFKBIA {P} -> RELA {S536, S276} (dashed line)
- NFKB1 -> CSN2 {P} (dashed line)
- NFKB1 -> CFLAR (dashed line)
- NFKB1 -> NFKB1 (dashed line)
- NFKB1 -> CXCL2 RNA (dashed line)
- NFKB1 -> MMP13 RNA (dashed line)
- CSN2 {P} -> GSK3B {S9} (dashed line)
- GSK3B {S9} -> CTNNB1 (dashed line)
- CTNNB1 -> CTNNB1 (dashed line)
- RELA {S536, S276} -> RELA (dashed line)
- RELA {S536, S276} -> CXCL2 RNA (dashed line)
- RELA -> MMP1 RNA (dashed line)
- HSPB1 {P} -> CYCS (dashed line)
- CYCS -> CASP3 (dashed line)
- CYCS -> CYCS [mitochondria] (dashed line)
- CYCS [mitochondria] -> CYCS (dashed line)
- CHUK {P} -> NFKBIA {P} (dashed line)
- MAP2K7 -> MAPK9 {Y182, T180} (dashed line)
- MAP2K7 -> MAPK8 {Y185, T183} (dashed line)
- MAP2K7 -> MAPK3 {T202} (dashed line)
- MAP2K7 -> MAPK1 {Y204} (dashed line)
- MAPK9 {Y182, T180} -> JUN RNA (dashed line)
- MAPK8 {Y185, T183} -> BID (dashed line)
- MAPK8 {Y185, T183} -> SP1 (dashed line)
- MAPK8 {Y185, T183} -> JUN RNA (dashed line)
- BID -> BAX (dashed line)
- BAX -> BAX [mitochondria] (dashed line)
- BAX -> PTGS2 RNA (dashed line)
- BAX [mitochondria] -> CYCS [mitochondria] (dashed line)
- MAPK3 {T202} -> RPS6KB1 {T389} (dashed line)
- RPS6KB1 {T389} -> RPS6 {S235, S236, S240, S244} (dashed line)
- RPS6 {S235, S236, S240, S244} -> VEGFA RNA (dashed line)
- MAPK1 {Y204} -> LCK {P} (IL-1 stimulates the recruitment of IRAK1 to IL-1 receptor complex, followed by interaction of activated IRAK1 with TRAF6 in 293T cells, leading to NFKB activation.)
- LCK {P} -> PIK3R1 {P} (dashed line)
- LCK {P} -> PRKCA {P} (dashed line)
- PIK3R1 {P} -> AKT1 {T308, S473} (dashed line)
- PIK3R1 {P} -> PRKCA {P} (dashed line)
- AKT1 {T308, S473} -> AMPK1 (PRKAA1) {T172} (dashed line)
- AKT1 {T308, S473} -> RPS6KB1 {T389} (dashed line)
- AKT1 {T308, S473} -> NFKB1 (dashed line)
- IL18 -> IL-18BP (IL18BP) (IL-1 stimulates the interaction of MAP3K3 and TRAF6 in mouse embryonic fibroblasts(MEF) cells.; RING and zinc finger domains of TRAF6 were involved in the activation of MEKK3)
- IL18 -> SLC12A3 (IL-1 stimulates the recruitment of IRAK1 to IL-1 receptor complex, followed by interaction of activated IRAK1 with TRAF6 in 293T cells, leading to NFKB activation.)
- IL37 -> IL18R1 (IL-1 stimulates the recruitment of IRAK1 to IL-1 receptor complex, followed by interaction of activated IRAK1 with TRAF6 in 293T cells, leading to NFKB activation.)
- IL18R1 is linked to MAPK9 {Y182, T180} + SRC {Y419, Y139} + GATA1 + MAPK14 {Y182, T180} + PRKCD {P}
- IL18R1 -> SLC12A3 (IL-1 stimulates the recruitment of IRAK1 to IL-1 receptor complex, followed by interaction of activated IRAK1 with TRAF6 in 293T cells, leading to NFKB activation.)
- IL18R1 -> NCF2 + ACACB {S79} [mitochondria] + PTEN {P} + FAS + TNF + STAT3 {Y705} + RAF1 {Y361, Y360} + GRIN2B {P} + FASLG + TNFRSF1A + NCF1 + TP53 + PIK3R1 {P} (dashed line)
- IL18R1 -> NOX1 (IL-1 stimulates the recruitment of IRAK1 to IL-1 receptor complex, followed by interaction of activated IRAK1 with TRAF6 in 293T cells, leading to NFKB activation.)
- IL18R1 -> MYD88 (IL-1 stimulates the recruitment of IRAK1 to IL-1 receptor complex, followed by interaction of activated IRAK1 with TRAF6 in 293T cells, leading to NFKB activation.)
- IL18R1 -> IRAK1 {P} (IL-1 stimulates the recruitment of IRAK1 to IL-1 receptor complex, followed by interaction of activated IRAK1 with TRAF6 in 293T cells, leading to NFKB activation.)
- IL18R1 -> TICAM2 (IL-1 stimulates the recruitment of IRAK1 to IL-1 receptor complex, followed by interaction of activated IRAK1 with TRAF6 in 293T cells, leading to NFKB activation.)
- NCF2 -> NCF2 (dashed line)
- MYD88 -> IRAK4 (dashed line)
- MYD88 -> TICAM2 (IL-1 stimulates the recruitment of IRAK1 to IL-1 receptor complex, followed by interaction of activated IRAK1 with TRAF6 in 293T cells, leading to NFKB activation.)
- IRAK1 {P} -> TRAF6 (IL-1 stimulates the recruitment of IRAK1 to IL-1 receptor complex, followed by interaction of activated IRAK1 with TRAF6 in 293T cells, leading to NFKB activation.)
- FAS -> CASP8 (IL-1 stimulates the recruitment of IRAK1 to IL-1 receptor complex, followed by interaction of activated IRAK1 with TRAF6 in 293T cells, leading to NFKB activation.)
- FAS -> BAD RNA {S136} (dashed line)
- CASP8 -> BID (dashed line)
- BAD RNA {S136} -> BAX (dashed line)
- BAD RNA {S136} -> BAD RNA (dashed line)
- PM <-> CY
- IL18RAP -> NOX1 (IL-1 stimulates the recruitment of IRAK1 to IL-1 receptor complex, followed by interaction of activated IRAK1 with TRAF6 in 293T cells, leading to NFKB activation.)
- IL18RAP -> TICAM2 (IL-1 stimulates the recruitment of IRAK1 to IL-1 receptor complex, followed by interaction of activated IRAK1 with TRAF6 in 293T cells, leading to NFKB activation.)
- NCF1 -> NCF1 (dashed line)
- PRKCD {P} -> MAPK8 {Y185, T183} (dashed line)
- RAF1 {Y361, Y360} -> MAP2K7 (dashed line)
- MAPK14 {Y182, T180} -> MEF2A (dashed line)
- MAPK14 {Y182, T180} -> ATF2 (ATF3) RNA {T71} (dashed line)
- MAPK14 {Y182, T180} -> JUN RNA (dashed line)
- MEF2A -> PTGS2 RNA (dashed line)
- ATF2 (ATF3) RNA {T71} -> BCL2 RNA (dashed line)
- ATF2 (ATF3) RNA {T71} -> CCNA2 RNA (dashed line)
- ATF2 (ATF3) RNA {T71} -> CCNB2 RNA (dashed line)
- vesicle is linked to Ligand
- PTEN {P} -> PIK3R1 {P} (dashed line)
- TP53 -> AMPK1 (PRKAA1) {T172} (dashed line)
- TP53 -> BAX (dashed line)
- Protein (NATP) <-> PM
- PRKCB {P} -> BAX (dashed line)
- PRKCB {P} -> GSK3A {S21} (dashed line)
- PRKCB {P} -> CTNNB1 (dashed line)
- PRKCB {P} -> GSK3B {S9} (dashed line)
- CY <-> MT [mitochondria]
- PARP1 -> NFKB1 (dashed line)
- STAT3 {Y705} -> STAT3 (dashed line)
- NFATC4 {S676} -> NFATC4 (dashed line)
- CY <-> NU
- GSK3B -> GSK3B {S9} (dashed line)
- ELAVL1 -> ELAVL1 (dashed line)
- ELAVL1 -> IMP3 (IL-1 stimulates the recruitment of IRAK1 to IL-1 receptor complex, followed by interaction of activated IRAK1 with TRAF6 in 293T cells, leading to NFKB activation.)
- IMP3 -> IMP3 (dashed line)
- IL10 RNA -> Regulates NK cell activity during Listeria infection (dashed line)
- FAS RNA -> Activation of intrinsic and extrinsic proapoptotic signaling (dashed line)
- Tight-junction proteins -> Enhances breast cancer cell migration (dashed line)
- FADD RNA -> Activation of intrinsic and extrinsic proapoptotic signaling (dashed line)
- Immune process proteins -> Induces inflammatory response (dashed line)
- Matrix metalloproteases -> induces ECM degradation and cardiac remodeling (dashed line)
- Interleukins -> Promotes Th1 response (dashed line)
- Cell adhesion molecules -> Increases intestinal hyperpermeability and microbial translocation (dashed line)
- IFNG RNA -> Induces NK cells and Th1 response (dashed line)
- Cell cycle regulators -> Augments liver cell proliferation (dashed line)
- Metabolic enzymes -> Mucosal mast cell induced Th2 response (dashed line)
- Others -> Mucosal mast cell differentiation Mucosal mast cell induced Th2 response (dashed line)
- Cell death regulators -> Pro-apoptotic reponse (dashed line)

Also drawn, without a connecting line: Protein (NATP)

Genes and proteins (285): IRAK1, CYCS, TRAF6, IL18RAP, IL18, BAX, IL18R1, MAPK1, IL18BP, CASP8, NOX1, TICAM2, SLC12A3, LCK, NFKB1, NCF1, NCF2, IMP3, ELAVL1, CTNNB1, GSK3B, CCL2, CCL3, CCL4, IFNG, MMP3, MMP8, MMP14, MMP13, MMP9, MMP2, LTB, IL13, TIMP3, TIMP1, PTX3, IER3, TP53, MYH6, IL17RC, TRPM7, DEK, FOXN3, PRCC, HSPB8, CCL5, BTG2, TNIP3, CCL1, TMEM165, BIN1, TSHZ1, MBTPS1, PTPN7, PHF20, TRPC2, MTCH1, HPS1, SLC4A7, AARS1, UCK1, ZNF219, NSMF, KCNH2, PPP1R13L, PLOD3, MEPCE, ARFGAP2, RASA3, TRPC4AP, PTMS, EEF2, NATP, TRAF1, FAS, FADD, TNFSF11, TNFRSF11B, TNFAIP2, TNFAIP3, TNF, FASLG, CLDN12, CLDN4, CLDN3, CLDN1, CLDN15, JUN, RUNX2, FOS, IRF6, KLF2, BIRC3, BAD, BCL2, BCL2L1, PTEN, PTPRZ1, CCNB2, CCNA2, CDK5R2, PLA2G7, NACA, EPB41, SYT10, ZNF444, RUSC1, CCDC9, FAM110A, ITM2C, GRN, ATF3, NFKBIA, NFKBIE, REL, NFKB2, RELA, NFKBIZ, AKT1, MAPK3, CREB1, MAPK14, PIK3R1, ELK1, MAPK8, CHUK, IKBKB, RPS6, SRC, HSPB1, CSN2, MAP3K7, GSK3A, ACACB, GRIN2B, PRKCA, PRKCB, RAF1, TNFRSF1A, MEF2A, CEBPB, GATA1, SP1, CFLAR, BID, CASP3, IRF1, MAPK9, MYD88, IL1B, IL2RA, IL10, IL12B, IL9, IL6, CCL19, CCL20, CXCL16, CXCL2, CXCL3, CCL18, CXCL8, MMP1, NR1H3, ABHD16A, TACR1, SDC4, RGS16, SOCS3, EPS8, GRM7, NR4A1, SEMA6D, HCAR2, SEMA6C, ARF6, RXRB, RPTOR, S1PR4, CD36, CD83, CD81, VEGFA, CCN4, BMP2, HDGF, NOS2, LONP2, NFATC4, BSG, FN1, CNTN2, ICAM1, SPP1, ITGA2B, COL1A1, COL3A1, COL1A2, DES, MYH7, ACTA1, TMSB4X, ACTA2, SNTB1, CRYGC, LMNB2, KLC1, TF, CETP, RAE1, B2M, ABCF1, ARL4D, TOMM40, RANGAP1, PKN1, KITLG, BAZ1B, STK40, HDAC3, USP5, FBXW7, ADIPOQ, NR0B2, NDUFC1, ZDHHC7, GPAT4, HMOX1, ENO1, UGGT1, PYGB, LARS2, PLCG1, APBA2, ADAMTS5, STOML1, ZC3H12A, ZNF143, FAM186B, NRN1, SPON1, STMN1, RPS11, NPPB, NPPA, KRT31, FUT1, CA11, ANP32A, LRRFIP1, NCAPH2, ZBTB7A, RND2, ALS2, ARFGAP1, PRM1, KIFC3, PWWP3A, CENPB, HOXD8, BPGM, ACADS, CPT1A, HADH, PTGS2, PPT2, ACOD1, COX17, ECH1, TGM2, PLD1, PIGT, UGT2B10, ARG1, IRAK4, MAP2K7, STAT3, PRKAA1, PARP1, RPS6KB1, IL37, ULBP2, RFX5, TBX21, PRKCD

Pathway name: IL18 signaling
Organism: Homo sapiens. WikiPathways WP4754.
Classified as: interleukin-1 signaling pathway; Interleukin mediated signaling pathway; signaling pathway in the adaptive immune response; oxidative phosphorylation pathway

Interleukin-18 (IL-18) is a member of the IL-1 family of cytokines and was initially described as an IFN-γ-inducing factor derived from anti-CD3-stimulated T-helper (Th)1 cells. IL-18 plays a significant role in the activation of hematopoietic cell types mediating both Th1 and Th2 responses and is the primary inducer of interferon-γ in these cells. The biological activity of IL-18 is mediated through its binding to the IL-18 receptor complex and activation of nuclear factor-κB (NF-κB), culminating in the production and release of several cytokines, chemokines, and cellular adhesion molecules. In certain cell types, IL-18 also activates mitogen-activated protein kinases (MAPKs) and phosphoinositide 3-kinase/ AKT serine/threonine kinase (PI3K/AKT) signaling modules leading to the production and release of proinflammatory cytokines. IL-18-mediated signaling acts as one of the vital components of the immunomodulatory cytokine networks involved in host defense, inflammation, and tissue regeneration. Albeit its biomedical importance, a comprehensive resource of IL-18 mediated signaling pathway is currently lacking. In this study, we report on the development of an integrated pathway map of IL-18/IL-18R signaling. The pathway map was developed through literature mining from published literature based on manual curation guidelines adapted from NetPath and includes information on 16 protein-protein interaction events, 38 enzyme-catalysis events, 12 protein translocation events, 26 activations/inhibition events, transcriptional regulators, 230 gene regulation events and 84 induced protein expression events.

Diagram labels: IL-18 Signaling Pathway; PLASMA MEMBRANE; LEGEND; mRNA; Protein; Label; Enzyme complex; Auto catalysis; Proteolytic cleavage; Induced catalysis; Induced activation; Induced inhibition; Translocation; Plasma membrane; Cytoplasm; Extracellular; Endosome; Endoplasmic reticulum; Golgi apparatus; Mitochondrion; Nucleus; MITOCHONDRIA; CYTOPLASM; NUCLEUS; MMP inhibitors; Chemokines; Transcription factors; Signaling proteins; NFKB family; Transport proteins; mRNA splicing; Protein synthesis; Oxidative stress; Uncategorized; Hormones; TNF family; Cytokines; Ion channels; Structural proteins; CDs; Growth factors; Deacetylases and Ubiquitinases; Phosphatases; Kinases; Protein-modifying enzymes
References:
- Rex DAB et al. (2019) A comprehensive pathway map of IL-18-mediated signalling. J Cell Commun Signal. PMID 31863285